FAM184A: innate immunity interactions
Curated in InnateDB. Organism: Homo sapiens.

- Complex of 10 interactors (physical association). anti tag coimmunoprecipitation, epithelial cell, embryonic kidney cell line, PMID 22792062